Curated chemical-gene interactions, Comparative Toxicogenomics Database
Organism: Homo sapiens

The compound results in decreased expression of protein:
- CTNNB1, MACC1, MET, VIM (PMID 35917206)

The compound results in increased expression of protein:
- CDH1, GSK3B (PMID 35917206)

The compound results in decreased phosphorylation of protein:
- MAPK1, MAPK3 (PMID 35917206)

The compound results in increased phosphorylation of protein:
- MAPK8, MAPK9 (PMID 35917206)

The compound results in decreased expression of protein modified form:
- GSK3B (PMID 35917206)

Effects on cell and tissue processes:
- the compound results in decreased activation of protein kinase B activity, in Colon, Cell Line, Tumor (PMID 35917206)
- the compound results in decreased canonical Wnt signaling pathway involved in positive regulation of epithelial to mesenchymal transition, in Colon, Cell Line, Tumor (PMID 35917206)
- the compound results in increased negative regulation of canonical Wnt signaling pathway, in Colon, Cell Line, Tumor (PMID 35917206)
- AKT1 protein inhibits the reaction [the compound results in increased negative regulation of cell migration], in Colon, Cell Line, Tumor (PMID 35917206)
- the compound results in increased negative regulation of cell migration, in Colon, Cell Line, Tumor (PMID 35917206)
- the compound inhibits the reaction [[Mustard Gas results in increased prostaglandin biosynthetic process] which results in increased abundance of Dinoprostone], in Epidermis, Keratinocytes, Cell Line (PMID 31048000)

Compound: parecoxib (MeSH C409945)
